Pathway: chorismate biosynthesis
Organism: Oleidesulfovibrio alaskensis (strain ATCC BAA-1058 / DSM 17464 / G20) (Desulfovibrio alaskensis)

Class: Metabolic intermediate biosynthesis

Sub-pathway: chorismate from D-erythrose 4-phosphate and phosphoenolpyruvate
Step 4 of 7: Shikimate dehydrogenase (NADP(+)), gene aroE (Dde_3564), UniProt Q30VD9, EC 1.1.1.25
  shikimate + NADP(+) = 3-dehydroshikimate + NADPH + H(+) [RHEA:17737]
  Function: Involved in the biosynthesis of the chorismate, which leads to the biosynthesis of aromatic amino acids. Catalyzes the reversible NADPH linked reduction of 3-dehydroshikimate (DHSA) to yield shikimate (SA).
  Evidence for the pathway: by sequence model
Step 5 of 7: Shikimate kinase, gene aroK (Dde_2728), UniProt Q30XS2, EC 2.7.1.71
  shikimate + ATP = 3-phosphoshikimate + ADP + H(+) [RHEA:13121]
  Location: Cytoplasm
  Evidence for the pathway: by sequence model
Step 7 of 7: Chorismate synthase, gene aroC (Dde_2726), UniProt Q30XS4, EC 4.2.3.5
  5-O-(1-carboxyvinyl)-3-phosphoshikimate = chorismate + phosphate [RHEA:21020]
  Cofactors: FMNH2
  Evidence for the pathway: by sequence model
